Causal activity model. Organism: Danio rerio.

1. activity of tulp3 [PMID 35397207]
   is causally upstream of or within hepatocyte homeostasis [PMID 35397207]
2. activity of tulp3 [PMID 35397207]
   is causally upstream of or within renal tubule development [PMID 35397207]

Gene products: tulp3

Model: Hepatocyte homeostasis enabled by tulp3 Drer